Data on one enzyme class from the literature (BRENDA) (part 2 of 2)

Expression:
- down-regulated (chimeric RNAi technology silences transcription of enzyme, in clone 15 (pale blue) more than in clone 1 (lilac)); Gentiana triflora [Nakatsuka 2009]
- down-regulated (in PCNA mutant, especially the relative expression compared to the substrate-competing flavonoid 3' hydroxylase sinks stronger with seasonal development than in the wild-type); Diospyros kaki [Akagi 2009]
- up-regulated (berry skin accumulates cyanidin-based anthocyanins and delphinidin-based anthocyanins during development); Vitis vinifera [Kobayashi 2009]
- up-regulated (expression of gene CYP75A31 increases in response to nitrogen deprivation, in accordance with other genes in the phenylpropanoid pathway, overview); Solanum lycopersicum [Olsen 2010]
- up-regulated (highest amount at candle stage, stage 3); Rhododendron x pulchrum [Nakatsuka 2008]
- up-regulated (transcript abundance of the flavonoid 3',5'-hydroxylase gene increases significantly during infection with fungus Endoconidiophora polonica); Picea abies [Hammerbacher 2018]

Localisation:
- microsome; Petunia x hybrida, Vinca major, Pericallis cruenta, Delphinium grandiflorum, Glycine max, Gossypium hirsutum, Nierembergia sp., Lycianthes rantonnei, Solanum melongena, Solanum tuberosum, Torenia hybrid cultivar, Glandularia x hybrida, Callistephus chinensis, Osteospermum hybrid cultivar, Vitis vinifera [Seitz 2006, Bogs 2006]
- microsome (microsomal membrane); Petunia x hybrida, Petunia sp. [Menting 1994, de Vetten 1999]

Source tissue:
- CYP75A31 real-time PCR expression analysis in the vegetative tomato plant parts; Solanum lycopersicum [Olsen 2010]
- expression in all tissues tested; Epimedium sagittatum [Huang 2012]
- no expression in seeds; Vitis vinifera [Bogs 2006]
- tissue-specific expression analysis; Vitis vinifera [Jeong 2006]
- flower; Petunia x hybrida, Vinca major, Pericallis cruenta, Delphinium grandiflorum, Glycine max, Gossypium hirsutum, Nierembergia sp., Lycianthes rantonnei, Solanum melongena, Solanum tuberosum, Torenia hybrid cultivar, Glandularia x hybrida, Callistephus chinensis, Osteospermum hybrid cultivar, Vitis vinifera, Petunia sp., Viola sp., Glycine soja, Dendrobium moniliforme [Seitz 2006, Jeong 2006, Seo 2007, Seitz 2007b, Katsumoto 2007, Takahashi 2010, Whang 2011]
- flower (corolla sectors); Petunia sp. [de Vetten 1999]
- flower (immature); Vitis vinifera [Castellarin 2006]
- flower bud; Eustoma grandiflorum [Shimada 1999]
- flower bud (activity varies with the development of flowers, peaking immediately prior to and during anthesis, but is absent in mature flowers); Petunia x hybrida [Menting 1994]
- flower bud (very high expression level in red young leaves and red-purple flower buds); Epimedium sagittatum [Huang 2012]
- flower bud (weak expression at stages 1-3 of bud development); Phalaenopsis hybrid cultivar [Wang 2018]
- fruit; Vitis vinifera [Castellarin 2007c]
- fruit (berry skin); Vitis vinifera [Castellarin 2007b]
- fruit (berry skin and flesh); Vitis vinifera [Castellarin 2006]
- fruit (berry skin of young and small, at the pre-veraison stage, and ripe fruits); Vitis vinifera [Jeong 2006]
- fruit (berry skin, transcriptional regulation of the enzyme, onset of expression after flowering, low expression at the onset of ripening, high expression after veraison concomitant with the accumulation of 3'- and 3',5'-hydroxylated anthocyanins, overview); Vitis vinifera [Bogs 2006]
- fruit (quantitative expression analysis of the enzyme at different developmental stages in correlation to the anthocyanidin profile, overview); Vitis vinifera [Castellarin 2007a]
- fruit (upregulation of expression during development in berry skin, accumulation of cyanidin-based anthocyanins and delphinidin-based anthocyanins); Vitis vinifera [Kobayashi 2009]
- fruit (wild-type fruit accumulates proanthocyanidin (condensed tannins) during development); Diospyros kaki [Akagi 2009]
- gynostemium; Dendrobium moniliforme [Whang 2011]
- leaf; Vinca major [Mori 2004]
- leaf (apex, apical leaflet, reddish pigmented shoot tips); Vitis vinifera [Castellarin 2006]
- leaf (low amount); Rhododendron x pulchrum [Nakatsuka 2008]
- leaf (low expression in developing grape leaf, low level of delphinidin-based anthocyanins, accumulation of cyanidin-based anthocyanins (consistent in green-yellow-, purple-, and black-colored skin cultivars)); Vitis vinifera [Kobayashi 2009]
- leaf (very high expression level in red young leaves and red-purple flower buds); Epimedium sagittatum [Huang 2012]
- leaf (young, small, and middle size leaves); Vitis vinifera [Jeong 2006]
- petal; Petunia x hybrida, Vinca major, Pericallis cruenta, Delphinium grandiflorum, Glycine max, Gossypium hirsutum, Nierembergia sp., Lycianthes rantonnei, Solanum melongena, Solanum tuberosum, Torenia hybrid cultivar, Glandularia x hybrida, Callistephus chinensis, Osteospermum hybrid cultivar, Petunia sp., Viola sp., Rhododendron x pulchrum, Dendrobium moniliforme, Antirrhinum kelloggii [Seitz 2006, Seo 2007, Seitz 2007b, Katsumoto 2007, Nakatsuka 2008, Whang 2011, Ishiguro 2012]
- petal (analysis of flavonoids in flower petals, overview); Glycine soja [Takahashi 2010]
- petal (flower developmental stage 3); Gentiana triflora [Nakatsuka 2009]
- petiole (high expression level in red petioles); Epimedium sagittatum [Huang 2012]
- plant lip; Dendrobium moniliforme [Whang 2011]
- ray floret (F3'5'H activity in ray floret enzyme extracts of 3 developmental stages, overview); Osteospermum hybrid cultivar [Seitz 2007b]
- root (moderate expression level); Epimedium sagittatum [Huang 2012]
- seed; Vitis vinifera [Castellarin 2006]
- sepal; Rhododendron x pulchrum, Dendrobium moniliforme [Nakatsuka 2008, Whang 2011]
- stamen; Rhododendron x pulchrum [Nakatsuka 2008]
- stem (of young shoots); Vitis vinifera [Jeong 2006]
- tendril (young); Vitis vinifera [Jeong 2006]
- tuber (expressed in tuber skin only in presence of the anthocyanin regulatory locus I); Solanum tuberosum [Jung 2005]

Variants:
- establishment of a bluish color, achieved by delphinidin and derivatives, in Rosa hybrida by overexpression of the F3'5'H gene from Viola sp. and the dihydroflavonol 4-reductase gene from Iris hollandica, while the endogenous dihydroflavonol 4-reductase gene is downregulated, the ability for exclusive accumulation of delphinidin is inherited by the next generations, phenotype, overview; Viola sp. [Katsumoto 2007]
- generation of chimeric constructs consisting of cDNA fragments of Osteospermum hybrida F3'5'H and Gerbera hybrida F3'H, EC 1.14.13.21, overview; Osteospermum hybrid cultivar [Seitz 2007a]
- identification of 202 tea accessions with 120 single nucleotide polymorphisms (SNPs) at F3'5'H locus, genotyping, functional SNP allelic variants within F3'5'H governing the ratio of di/tri-hydroxylated catechins and catechin contents, association mapping and phenotypic variations in the association population; Camellia sinensis var. sinensis, Camellia sinensis [Jin 2017]
- introduction of a binary vector to silence flavonoid 3',5'-hydroxylase and anthocyanin 5,3'-aromatic acyltransferase via RNAi silencing downregulating gentiodelphin biosynthesis, thus affecting flower color; Gentiana triflora [Nakatsuka 2009]
- pink-flowered Gentiana scabra plants are bred from spontaneous mutations of Gentiana triflora blue-flowered gentian plants, two different transposable elements, terminal-repeat retrotransposon in miniature, inserted in flavonoid 3,5-hydroxylase gene contribute to pink flower coloration, overview; Gentiana triflora, Gentiana scabra [Nakatsuka 2006]
- pollination-constant and non-astringent (PCNA) type mutants lose the ability to produce proanthocyanidin at an early stage in fruit development; Diospyros kaki [Akagi 2009]
- recombinant expression of the flavonoid 3',5'-hydroxylase from Petunia sp. in Dendrathemum grandiflora plants leads to competition of the endogenous flavonoid 3'-hydroxylase, EC 1.14.13.21, with the recombinant enzyme for the same substrates in the flavonoid biosynthetic pathway leading to a change in flower petal colors, phenotype, overview; Petunia sp. [Seo 2007]
- redirection of anthocyanin synthesis in Osteospermum hybrida towards pelargonidin derivatives, which are not synthesized in wild-type plants, by expression of Gerbera hybrida dihydroflavonol 4-reductase, the mutant plants show altered flower colours due to synthesis of pelargonidin anthocyaninsssing Gerbera DFR with a construct or RNAi-mediated suppression of F3'5'H activity results in double transgenic plants accumulating predominantly pelargonidin derivatives in flowers, overview; Osteospermum hybrid cultivar [Seitz 2007b]
- transcriptional control of anthocyanin biosynthetic genes in extreme phenotypes for berry pigmentation of naturally occurring grapevines, overview; Vitis vinifera [Castellarin 2007a]
- transgenic Petunia hybrida lines, overexpressing the enzyme from Vitis vinifera, produce high levels of the 3',4',5'-hydroxylated anthocyanin malvidin and very little 3',4'-hydroxylated anthocyanins, they also show a shift from kaempferol to quercetin when compared to the nontransgenic control, flower colours and phenotypes, white and red grape varieties exhibit different temporal expression of F3',5'H1 and cytochrome b5, overview; Vitis vinifera [Bogs 2006]
- F484Y/S487T (site-directed mutagenesis, altered substrate specificity compared to the wild-type enzyme); Osteospermum hybrid cultivar [Seitz 2007a]
- F48Y (site-directed mutagenesis, altered substrate specificity compared to the wild-type enzyme); Osteospermum hybrid cultivar [Seitz 2007a]
- S487A (site-directed mutagenesis, altered substrate specificity compared to the wild-type enzyme); Osteospermum hybrid cultivar [Seitz 2007a]
- S487Y (site-directed mutagenesis, altered substrate specificity compared to the wild-type enzyme); Osteospermum hybrid cultivar [Seitz 2007a]

pH optimum:
- 7 (assay at); Osteospermum hybrid cultivar, Solanum lycopersicum [Seitz 2007b, Olsen 2010]
- 7.3; Billardiera heterophylla [Schwinn 2014]
- 7.5 (assay at); Petunia x hybrida, Vinca major, Pericallis cruenta, Delphinium grandiflorum, Glycine max, Gossypium hirsutum, Nierembergia sp., Lycianthes rantonnei, Solanum melongena, Solanum tuberosum, Torenia hybrid cultivar, Glandularia x hybrida, Callistephus chinensis, Osteospermum hybrid cultivar [Seitz 2006, Seitz 2007a]
- 8; Petunia x hybrida [Menting 1994]

Temperature optimum:
- 27 °C (assay at); Solanum lycopersicum [Olsen 2010]
- 30 °C (assay at); Petunia x hybrida, Vinca major, Pericallis cruenta, Delphinium grandiflorum, Glycine max, Gossypium hirsutum, Nierembergia sp., Lycianthes rantonnei, Solanum melongena, Solanum tuberosum, Torenia hybrid cultivar, Glandularia x hybrida, Callistephus chinensis, Osteospermum hybrid cultivar [Seitz 2006, Seitz 2007a, Seitz 2007b]

Stability:
- activity declines when microsomal suspensions are subjected to freezing and thawing; Petunia x hybrida [Menting 1994]

Storage:
- 4°C, stable overnight in presence of 20% glycerol or sucrose at pH 7.5; Petunia x hybrida [Menting 1994]
- 75°C, storage in presence of 20% sucrose for periods of greater than 1 month results in significant loss of enzyme activity; Petunia x hybrida [Menting 1994]

Cloning:
- DNA and amino acid sequence determination and analysis, genetic mapping, phylogenetic analysis, expression analysis and metabolic profiling, phenotypes; Vitis vinifera [Castellarin 2006]
- DNA and amino acid sequence determination and analysis, phylogenetic analysis of sequences of both enzymes indicate that F3',5'H is recruited from F3'H before the divergence of angiosperms and gymnosperms, overview; Petunia x hybrida, Vinca major, Pericallis cruenta, Delphinium grandiflorum, Glycine max, Gossypium hirsutum, Nierembergia sp., Lycianthes rantonnei, Solanum melongena, Solanum tuberosum, Torenia hybrid cultivar, Glandularia x hybrida, Callistephus chinensis, Osteospermum hybrid cultivar [Seitz 2006]
- DNA and amino acid sequence determination and analysis, sequence comparison, genetic organization, and phylogenetic analysis; Gentiana triflora, Gentiana scabra [Nakatsuka 2006]
- DNA and amino acid sequence determination and analysis, sequence comparisons, recombinant enzyme overexpression in Petunia hybrida hybrid M1 x R27, which contains a mutated endogenous F3'5'H (HF1), no obvious phenotype; Phalaenopsis sp. [Wang 2018]
- expression in Dendrathemum grandiflora transgenic plants using the Agrobacterium tumefaciens stran ABA 4404 transfection method; Petunia sp. [Seo 2007]
- expression in Escherichia coli JM109; Rhododendron x pulchrum [Nakatsuka 2008]
- expression in Petunia hybrida; Antirrhinum kelloggii [Ishiguro 2012]
- expression in Rosa hybrida transgenic plants, the mutant plants show the accumulation of a high percentage of delphinidin in selected cultuvars, while the wild-type lacks delphinidin and derivatives and the activity of F3'5'H; Viola sp. [Katsumoto 2007]
- expression of wild-type enzyme and chimeric mutants in yeast strain INVSc 1 microsomes; Osteospermum hybrid cultivar [Seitz 2007a]
- functional expression of the enzyme as fusion enzyme with a P450 reductase leading to biosynthesis of plant-specific di- and trihydroxylated flavonols in Escherichia coli strain BL21(DE3), feeding experiments and determination of the flavonoid spectra in different recombinant bacterial lines in vivo, overview; Catharanthus roseus [Leonard 2006]
- gene CYP75A31, DNA and amino acid sequence determination and analysis, functional expression in Saccharomyces cerevisiae microsomes using vector pYeDP60, real-time PCR expression analysis; Solanum lycopersicum [Olsen 2010]
- gene F3',5'h, DNA and amino acid sequence determination and analysis, genomic structure, expression pattern analysis; Vitis vinifera [Jeong 2006]
- gene F3',5'H1, DNA and amino acid sequence determination and analysis, phylogenetic tree, developmental expression analysis, comparison of red and white cultivar enzyme expression levels, functional expression in Petunia hybrida altering the hosts' flower color and flavonoid composition; Vitis vinifera [Bogs 2006]
- introduction of a flavonoid 3'5' hydroxylase sequence into Lotus root cultures. Expression of the transgene is associated with increased levels of condensed tannins, no alteration in polymer hydroxylation; Eustoma grandiflorum [Robbins 2005]
- Met210 variant, DNA and amino acid sequence determination and analysis, semi-quantitative RT-PCR expression analysis; Glycine soja [Takahashi 2010]
- one copy gene, DNA and amino acid sequence determination and analysis, sequence comparisons, genotyping, quantitative RT-PCR expression analysis; Camellia sinensis var. sinensis, Camellia sinensis [Jin 2017]
- PCR-amplification of isolated cDNA; Diospyros kaki [Akagi 2009]
- PCR-amplification, transformation into Agrobacterium tumefaciens EHA101 by electroporation used to transform the blue-flowered Gentiana triflora x Gentiana scabra cultivar Albireo via leaf disc infection; Gentiana triflora [Nakatsuka 2009]
- subcloning of AK14, encoding flavonoid-3',5'-hydroxylase, into a plant expression vector and transforming it to pink tobacco (Nicotiana tabacum cv. Petit Havana SR1) and pink petunia (var. Falcon), both of which originally lack the enzyme; Petunia sp. [Shimada 1999]
- subcloning of TG1, encoding flavonoid-3',5'-hydroxylase, into a plant expression vector and transforming it to pink tobacco (Nicotiana tabacum cv. Petit Havana SR1) which originally lacks the enzyme; Eustoma grandiflorum [Shimada 1999]
- the gene from Campanula medium is introduced into Chrysanthemum by using binary vector pB249. Two transgenes, namely, CamF3'5'H and CtA3'5'GT, are enough to generate blue chrysanthemum: The 3',5'-diglucosylated delphinidin exhibits a blue color by intermolecular association with flavone glucosides under the weakly acidic pH conditions of general flower petals; Campanula medium [Noda 2017]
- transcription profiling of different cultivars, overview; Vitis vinifera [Castellarin 2007a]
- Val210 variant, DNA and amino acid sequence determination and analysis, semi-quantitative RT-PCR expression analysis; Glycine soja [Takahashi 2010]
- when sense constructs are introduced into pink flower varieties that are deficient in the enzyme, transgenic plants show flower color changes from pink to magenta along with changes ihn anthocyanin composition. Some transgenic plants show novel pigmentation patterns, e.g. a star-shaped pattern. When sense constructs are introduced into blue flower petunia varieties, the flower color of the transgenic plants changes from deep blue to pale blue or even pale pink. Pigment composition analysis of transgenic plants suggests that the F3'5'H transgene not only creates or inhibits the biosynthetic pathway to 3',5'-hydroxylated anthocyanins but switches the pathway to 3',5'-hydroxylated or 3'-hydroxylated anthocyanins; Petunia sp. [Shimada 2001]
- when VmFH1, encoding the flavonoid 3',5'-hydroxylase is expressed in transgenic petunia hybrida under the control of the cauliflower mosaic virus 35S promoter, some transgenic plants show drastic flower color alteration from red to deep red with deep purple sectors; Vinca major [Mori 2004]

Application:
- introduction of the F3'5'H gene encoding flavonoid 3',5'-hydroxylase can produce delphinidin in various flowers such as roses and carnations, turning the flower color purple or violet. Blue chrysanthemum is produced by introducing the A3'5'GT gene encoding anthocyanin 3',5'-O-glucosyltransferase, in addition to F3'5'H encoding flavonoid 3',5'-hydroxylase, into the host plant. The B-ring glucosylated delphinidin-based anthocyanin that is synthesized by the two transgenes develops blue coloration by co-pigmentation with colorless flavone glycosides naturally present in the ray floret of chrysanthemum; Campanula medium [Noda 2018]
- two transgenes, namely, CamF3'5'H and CtA3'5'GT, are enough to generate blue chrysanthemum: The 3',5'-diglucosylated delphinidin exhibits a blue color by intermolecular association with flavone glucosides under the weakly acidic pH conditions of general flower petals; Campanula medium [Noda 2017]
- understanding the regulation of flavonoid hydroxylases could be used to modify flavonoid composition of fruits; Vitis vinifera [Bogs 2006]
- nutrition (the strong catechin-associated SNPs identified in this study can be used for future marker-assisted selection to improve tea quality); Camellia sinensis var. sinensis, Camellia sinensis [Jin 2017]

Enzyme: EC 1.14.14.81: flavanoid 3',5'-hydroxylase.
Names used:
- the enzyme belongs to the subfamilies CYP75A of the superfamily of cytochrome P450-dependent monooxygenases; Osteospermum hybrid cultivar [Seitz 2007a]
- the enzyme belongs to the vast and versatile cytochrome P450 protein family of enzymes; Petunia x hybrida, Vinca major, Pericallis cruenta, Delphinium grandiflorum, Glycine max, Gossypium hirsutum, Nierembergia sp., Lycianthes rantonnei, Solanum melongena, Solanum tuberosum, Torenia hybrid cultivar, Glandularia x hybrida, Callistephus chinensis, Osteospermum hybrid cultivar [Seitz 2006]
- Cyp75A; Epimedium sagittatum [Huang 2012]
- CYP75A31; Solanum lycopersicum [Olsen 2010]
- CYP75A42; Picea abies [Hammerbacher 2018]
- CYP75A47; Antirrhinum kelloggii [Ishiguro 2012]
- CYP75A48; Antirrhinum kelloggii [Ishiguro 2012]
- cytochrome P450-like flavonoid 3'5'-hydroxylase; Diospyros kaki [Akagi 2009]
- DkF3'5'H; Diospyros kaki [Akagi 2009]
- F3',5'H; Petunia x hybrida, Catharanthus roseus, Gentiana triflora, Gentiana scabra, Vinca major, Pericallis cruenta, Delphinium grandiflorum, Glycine max, Gossypium hirsutum, Nierembergia sp., Lycianthes rantonnei, Solanum melongena, Solanum tuberosum, Torenia hybrid cultivar, Glandularia x hybrida, Callistephus chinensis, Osteospermum hybrid cultivar, Vitis vinifera [Menting 1994, Leonard 2006, Nakatsuka 2006, Seitz 2006, Bogs 2006, Jeong 2006]
- F3'5'H; Petunia x hybrida, Petunia sp., Eustoma grandiflorum, Vitis vinifera, Osteospermum hybrid cultivar, Viola sp., Gentiana triflora, Diospyros kaki, Rhododendron x pulchrum, Glycine soja, Solanum lycopersicum, Dendrobium moniliforme, Phalaenopsis sp., Camellia sinensis var. sinensis, Camellia sinensis, Campanula medium [Shimada 2001, de Vetten 1999, Robbins 2005, Castellarin 2006, Castellarin 2007a, Seitz 2007a, Seo 2007, Seitz 2007b, Castellarin 2007b, Katsumoto 2007, Castellarin 2007c, Nakatsuka 2009, Akagi 2009, Nakatsuka 2008, Takahashi 2010, Olsen 2010, Whang 2011, Wang 2018, Jin 2017, Noda 2018, Noda 2017]
- flavonoid 3',5'-hydroxylase; Vitis vinifera, Osteospermum hybrid cultivar, Petunia sp., Gentiana triflora, Rhododendron x pulchrum [Jeong 2006, Castellarin 2007a, Seitz 2007a, Seo 2007, Seitz 2007b, Castellarin 2007b, Castellarin 2007c, Kobayashi 2009, Nakatsuka 2009, Nakatsuka 2008]
- flavonoid 3'5' hydroxylase; Diospyros kaki [Akagi 2009]
- flavonoid 3'5'-hydroxylase; Solanum lycopersicum [Olsen 2010]
- plant P450 flavonoid 3',5'-hydroxylase; Catharanthus roseus [Leonard 2006]

References:
[Shimada 1999] Shimada, Y.; Nakano-Shimada, R.; Ohbayashi, M.; Okinaka, Y.; Kiyokawa, S.; Kikuchi, Y. Expression of chimeric P450 genes encoding flavonoid-3', 5'-hydroxylase in transgenic tobacco and petunia plants(1) (1999), FEBS Lett., 461, 241-245.
[Shimada 2001] Shimada, Y.; Ohbayashi, M.; Nakano-Shimada, R.; Okinaka, Y.; Kiyokawa, S.; Kikuchi, Y. Genetic engineering of the anthocyanin biosynthetic pathway with flavonoid-3',5'-hydroxylase: specific switching of the pathway in petunia (2001), Plant Cell Rep., 20, 456-462.
[Mori 2004] Mori, S.; Kobayashi, H.; Hoshi, Y.; Kondo, M.; Nakano, M. Heterologous expression of the flavonoid 3',5'-hydroxylase gene of Vinca major alters flower color in transgenic Petunia hybrida (2004), Plant Cell Rep., 22, 415-421.
[Menting 1994] Menting, J.G.T.; Scopes, R.K.; Stevenson, T.W. Characterization of flavonoid 3',5'-hydroxylase in microsomal membrane fraction of Petunia hybrida flowers (1994), Plant Physiol., 106, 633-642.
[de Vetten 1999] de Vetten, N.; ter Horst, J.; van Schaik, H.P.; de Boer, A.; Mol, J.; Koes, R. A cytochrome b5 is required for full activity of flavonoid 3', 5'-hydroxylase, a cytochrome P450 involved in the formation of blue flower colors (1999), Proc. Natl. Acad. Sci. USA, 96, 778-783.
[Robbins 2005] Robbins, M.P.; Bavage, A.D.; Allison, G.; Davies, T.; Hauck, B.; Morris, P. A comparison of two strategies to modify the hydroxylation of condensed tannin polymers in Lotus corniculatus L (2005), Phytochemistry, 66, 991-999.
[Jung 2005] Jung, C.S.; Griffiths, H.M.; De Jong, D.M.; Cheng, S.; Bodis, M.; De Jong, W.S. The potato P locus codes for flavonoid 3',5'-hydroxylase (2005), Theor. Appl. Genet., 110, 269-275.
[Castellarin 2006] Castellarin, S.D.; Di Gaspero, G.; Marconi, R.; Nonis, A.; Peterlunger, E.; Paillard, S.; Adam-Blondon, A.F.; Testolin, R. Colour variation in red grapevines (Vitis vinifera L.): genomic organisation, expression of flavonoid 3-hydroxylase, flavonoid 3,5-hydroxylase genes and related metabolite profiling of red cyanidin-/blue delphinidin-based anthocyanins in berry skin (2006), BMC Genomics, 7, 12.
[Leonard 2006] Leonard, E.; Yan, Y.; Koffas, M.A. Functional expression of a P450 flavonoid hydroxylase for the biosynthesis of plant-specific hydroxylated flavonols in Escherichia coli (2006), Metab. Eng., 8, 172-181.
[Nakatsuka 2006] Nakatsuka, T.; Nishihara, M.; Mishiba, K.; Hirano, H.; Yamamura, S. Two different transposable elements inserted in flavonoid 3,5-hydroxylase gene contribute to pink flower coloration in Gentiana scabra (2006), Mol. Genet. Genomics, 275, 231-241.
[Seitz 2006] Seitz, C.; Eder, C.; Deiml, B.; Kellner, S.; Martens, S.; Forkmann, G. Cloning, functional identification and sequence analysis of flavonoid 3'-hydroxylase and flavonoid 3',5'-hydroxylase cDNAs reveals independent evolution of flavonoid 3,5-hydroxylase in the Asteraceae family (2006), Plant Mol. Biol., 61, 365-381.
[Bogs 2006] Bogs, J.; Ebadi, A.; McDavid, D.; Robinson, S.P. Identification of the flavonoid hydroxylases from grapevine and their regulation during fruit development (2006), Plant Physiol., 140, 279-291.
[Jeong 2006] Jeong, S.T.; Goto-Yamamoto, N.; Hashizume, K.; Esaka, M. Expression of the flavonoid 3'-hydroxylase and flavonoid 3',5'-hydroxylase genes and flavonoid composition in grape (Vitis vinifera) (2006), Plant Sci., 170, 61-69.
[Castellarin 2007a] Castellarin, S.D.; Di Gaspero, G. Transcriptional control of anthocyanin biosynthetic genes in extreme phenotypes for berry pigmentation of naturally occurring grapevines (2007), BMC Plant Biol., 7, 46.
[Seitz 2007a] Seitz, C.; Ameres, S.; Forkmann, G. Identification of the molecular basis for the functional difference between flavonoid 3'-hydroxylase and flavonoid 3',5'-hydroxylase (2007), FEBS Lett., 581, 3429-3434.
[Seo 2007] Seo, J.; Kim, S.W.; Kim, J.; Cha, H.W.; Liu, J.R. Co-expression of flavonoid 3',5'-hydroxylase and flavonoid 3'-hydroxylase accelerates decolorization in transgenic Chrysanthemum petals (2007), J. Plant Biol., 50, 626-631.
[Seitz 2007b] Seitz, C.; Vitten, M.; Steinbach, P.; Hartl, S.; Hirsche, J.; Rathje, W.; Treutter, D.; Forkmann, G. Redirection of anthocyanin synthesis in Osteospermum hybrida by a two-enzyme manipulation strategy (2007), Phytochemistry, 68, 824-833.
[Castellarin 2007b] Castellarin, S.D.; Pfeiffer, A.; Sivilotti, P.; Degan, M.; Peterlunger, E.; DI Gaspero, G. Transcriptional regulation of anthocyanin biosynthesis in ripening fruits of grapevine under seasonal water deficit (2007), Plant Cell Environ., 30, 1381-1399.
[Katsumoto 2007] Katsumoto, Y.; Fukuchi-Mizutani, M.; Fukui, Y.; Brugliera, F.; Holton, T.A.; Karan, M.; Nakamura, N.; Yonekura-Sakakibara, K.; Togami, J.; Pigeaire, A.; Tao, G.Q.; Nehra, N.S.; Lu, C.Y.; Dyson, B.K.; Tsuda, S.; Ashikari, T.; Kusumi, T.; Mason, J.G.; Tanaka, Y. Engineering of the rose flavonoid biosynthetic pathway successfully generated blue-hued flowers accumulating delphinidin (2007), Plant Cell Physiol., 48, 1589-1600.
[Castellarin 2007c] Castellarin, S.D.; Matthews, M.A.; Di Gaspero, G.; Gambetta, G.A. Water deficits accelerate ripening and induce changes in gene expression regulating flavonoid biosynthesis in grape berries (2007), Planta, 227, 101-112.
[Kobayashi 2009] Kobayashi, H.; Suzuki, S.; Tanzawa, F.; Takayanagispi, T. Low expression of flavonoid 3,5-hydroxylase (F3,5H) associated with cyanidin-based anthocyanins in grape leaf (2009), Am. J. Enol. Vitic., 60, 362-367.
[Nakatsuka 2009] Nakatsuka, T.; Mishiba, K.I.; Kubota, A.; Abe, Y.; Yamamura, S.; Nakamura, N.; Tanaka, Y.; Nishihara, M. Genetic engineering of novel flower colour by suppression of anthocyanin modification genes in gentian (2009), J. Plant Physiol., 167, 231-237.
[Akagi 2009] Akagi, T.; Ikegami, A.; Suzuki, Y.; Yoshida, J.; Yamada, M.; Sato, A.; Yonemori, K. Expression balances of structural genes in shikimate and flavonoid biosynthesis cause a difference in proanthocyanidin accumulation in persimmon (Diospyros kaki Thunb.) fruit (2009), Planta, 230, 899-915.
[Nakatsuka 2008] Nakatsuka, A.; Mizuta, D.; Kii, Y.; Miyajima, I.; Kobayashi, N. Isolation and expression analysis of flavonoid biosynthesis genes in evergreen azalea (2008), Sci. Hortic., 118, 314-320.
[Takahashi 2010] Takahashi, R.; Dubouzet, J.G.; Matsumura, H.; Yasuda, K.; Iwashina, T. A new allele of flower color gene W1 encoding flavonoid 35-hydroxylase is responsible for light purple flowers in wild soybean Glycine soja (2010), BMC Plant Biol., 10, 155.
[Olsen 2010] Olsen, K.M.; Hehn, A.; Jugde, H.; Slimestad, R.; Larbat, R.; Bourgaud, F.; Lillo, C. Identification and characterisation of CYP75A31, a new flavonoid 35-hydroxylase, isolated from Solanum lycopersicum (2010), BMC Plant Biol., 10, 21.
[Whang 2011] Whang, S.; Um, W.; Song, I.; Lim, P.; Choi, K.; Park, K.; Kang, K.; Choi, M.; Koo, J. Molecular analysis of anthocyanin biosynthetic genes and control of flower coloration by flavonoid 3',5'-hydroxylase (F3'5'H) in Dendrobium moniliforme (2011), J. Plant Biol., 54, 209-218.
[Wang 2018] Wang, L.; Zhang, J.; Dong, X.; Fu, Z.; Jiang, H.; Zhang, H. Identification and functional analysis of anthocyanin biosynthesis genes in Phalaenopsis hybrids (2018), Biol. Plant., 62, 45-54 .
[Huang 2012] Huang, W.; Sun, W.; Wang, Y. Isolation and molecular characterisation of flavonoid 3-hydroxylase and flavonoid 3, 5-hydroxylase genes from a traditional Chinese medicinal plant, Epimedium sagittatum (2012), Gene, 497, 125-130 .
[Ishiguro 2012] Ishiguro, K.; Taniguchi, M.; Tanaka, Y. Functional analysis of Antirrhinum kelloggii flavonoid 3-hydroxylase and flavonoid 3,5-hydroxylase genes; critical role in flower color and evolution in the genus Antirrhinum (2012), J. Plant Res., 125, 451-456 .
[Hammerbacher 2018] Hammerbacher, A.; Raguschke, B.; Wright, L.; Gershenzon, J. Gallocatechin biosynthesis via a flavonoid 3',5'-hydroxylase is a defense response in Norway spruce against infection by the bark beetle-associated sap-staining fungus Endoconidiophora polonica (2018), Phytochemistry, 148, 78-86 .
[Schwinn 2014] Schwinn, K.; Miosic, S.; Davies, K.; Thill, J.; Gotame, T.P.; Stich, K.; Halbwirth, H. The B-ring hydroxylation pattern of anthocyanins can be determined through activity of the flavonoid 3-hydroxylase on leucoanthocyanidins (2014), Planta, 240, 1003-1010 .
[Jin 2017] Jin, J.; Ma, J.; Yao, M.; Ma, C.; Chen, L. Functional natural allelic variants of flavonoid 3',5'-hydroxylase gene governing catechin traits in tea plant and its relatives (2017), Planta, 245, 523-538 .
[Noda 2018] Noda, N. Recent advances in the research and development of blue flowers (2018), Breed. Sci., 68, 79-87 .
[Noda 2017] Noda, N.; Yoshioka, S.; Kishimoto, S.; Nakayama, M.; Douzono, M.; Tanaka, Y.; Aida, R. Generation of blue chrysanthemums by anthocyanin B-ring hydroxylation and glucosylation and its coloration mechanism (2017), Sci. Adv., 3, e1602785 .